Organism: Cricetulus griseus
Source: PhosphoSitePlus regulatory sites

Modified sites with a known effect (2):
- S15 phosphorylation: FSLLRSPsWEPFRDW | function: activity, induced; molecular association, regulation; protein conformation | process: apoptosis, altered | protein binding: IKKA (induced); HSP27 (disrupted) | PMID 15033973; 15944157; 16840786; 31441240
- S90 phosphorylation: RALNRQLsSGVSEIR | function: activity, induced; molecular association, regulation | process: apoptosis, altered | protein binding: IKKA (induced); HSP27 (disrupted) | PMID 10092617; 15033973; 15944157; 16840786

Protein: HSPB1 (heat shock protein family B (small) member 1)
Protein type: Chaperone; Heat shock protein; Motility/polarity/chemotaxis; SUMO LIGASE; SUMO ligase
UniProt: P15991
